Medroxyprogesterone Acetate
Mus musculus, Comparative Toxicogenomics Database, MeSH D017258

Medroxyprogesterone Acetate results in decreased activity of protein:
- Mmp2, Mmp9 (PMID 16537180)

Medroxyprogesterone Acetate results in decreased secretion of protein:
- Il6 (PMID 16537180)

Medroxyprogesterone Acetate results in decreased expression of protein:
- Pgr (PMID 2151368)

Interactions in context:
- [Indomethacin co-treated with Medroxyprogesterone Acetate] results in decreased secretion of IL1B protein (PMID 16537180)
- [Indomethacin co-treated with Medroxyprogesterone Acetate] results in decreased secretion of IL6 protein (PMID 16537180)
- Medroxyprogesterone Acetate results in increased phosphorylation of and results in increased activity of MAPK1 protein (PMID 20535544)
- Medroxyprogesterone Acetate results in increased phosphorylation of and results in increased activity of MAPK3 protein (PMID 20535544)
- [Indomethacin co-treated with Medroxyprogesterone Acetate] results in decreased activity of MMP2 protein (PMID 16537180)
- [Indomethacin co-treated with Medroxyprogesterone Acetate] results in decreased activity of MMP9 protein (PMID 16537180)

Effects on cell and tissue processes:
- [Epirubicin co-treated with Medroxyprogesterone Acetate] results in increased apoptotic DNA fragmentation, in Mammary Glands, Animal, Cell Line, Tumor (PMID 11872957)
- Medroxyprogesterone Acetate promotes the reaction [Tamoxifen results in increased autophagy], in Mammary Glands, Animal, Cell Line, Tumor (PMID 11872957)
- Medroxyprogesterone Acetate results in increased cell population proliferation, in Mammary Glands, Animal, Tumor Cells, Cultured (PMID 20535544)
- Mifepristone inhibits the reaction [Medroxyprogesterone Acetate results in increased cell population proliferation], in Mammary Glands, Animal, Tumor Cells, Cultured (PMID 20535544)
- Medroxyprogesterone Acetate results in increased MAPK cascade, in Mammary Glands, Animal, Tumor Cells, Cultured (PMID 20535544)
